Causal activity model. Organism: Homo sapiens.

1. pattern recognition receptor activity, enabled by NOD1 [direct assay: PMID 12791997]
   input: RIPK2 [PMID 23300079]
   occurs in: plasma membrane [PMID 31649195]
   part of: nucleotide-binding oligomerization domain containing 1 signaling pathway (part of defense response to bacterium) [PMID 12791997]
   small-molecule activator (+): L-alanyl-gamma-D-glutamyl-meso-diaminopimelic acid
   provides input for step 2 (XIAP ubiquitin protein ligase activity)
2. ubiquitin protein ligase activity, enabled by XIAP [direct assay: PMID 29452636]
   input: RIPK2 [PMID 29452636]
   occurs in: cytoplasm [PMID 15665297]
   part of: protein K63-linked ubiquitination (part of nucleotide-binding oligomerization domain containing 1 signaling pathway (part of defense response to bacterium)) [PMID 29452636]
   directly positively regulates (+) step 3 (RIPK2 signaling adaptor activity)
   provides input for step 5 (TAB2 K63-linked polyubiquitin modification-dependent protein binding); step 4 (TAB3 K63-linked polyubiquitin modification-dependent protein binding)
3. signaling adaptor activity, enabled by RIPK2 [direct assay: PMID 29452636]
   occurs in: plasma membrane [PMID 17355968]
   part of: nucleotide-binding oligomerization domain containing 1 signaling pathway (part of defense response to bacterium) [PMID 29452636]
   directly positively regulates (+) step 11 (RNF31 ubiquitin-protein transferase activity); step 5 (TAB2 K63-linked polyubiquitin modification-dependent protein binding); step 4 (TAB3 K63-linked polyubiquitin modification-dependent protein binding)
4. K63-linked polyubiquitin modification-dependent protein binding, enabled by TAB3 [direct assay: PMID 15327770, PMID 22158122]
   input: RIPK2 [PMID 18079694]
   part of: positive regulation of canonical NF-kappaB signal transduction (part of defense response to bacterium) [PMID 18079694]
   directly positively regulates (+) step 10 (MAP3K7 protein serine/threonine kinase activity); step 6 (MAP3K7 MAP kinase kinase kinase activity) [direct assay: PMID 15327770, PMID 22158122]
5. K63-linked polyubiquitin modification-dependent protein binding, enabled by TAB2 [direct assay: PMID 15327770]
   input: RIPK2 [PMID 18079694]
   part of: positive regulation of canonical NF-kappaB signal transduction (part of defense response to bacterium) [PMID 15327770]
   directly positively regulates (+) step 10 (MAP3K7 protein serine/threonine kinase activity); step 6 (MAP3K7 MAP kinase kinase kinase activity) [direct assay: PMID 15327770]
6. MAP kinase kinase kinase activity, enabled by MAP3K7 [direct assay: PMID 11460167]
   input: MAP2K6 [PMID 11460167]
   occurs in: cytosol [PMID 12242293]
   part of: p38MAPK cascade [PMID 11460167]
   directly positively regulates (+) step 7 (MAP2K6 MAP kinase kinase activity) [direct assay: PMID 11460167]
7. MAP kinase kinase activity, enabled by MAP2K6 [direct assay: PMID 11460167]
   input: MAPK11 [PMID 8663524]; MAPK14 [PMID 11010976]
   occurs in: cytosol [PMID 9768359]
   part of: p38MAPK cascade [PMID 11460167]
   directly positively regulates (+) step 9 (MAPK14 MAP kinase activity) [direct assay: PMID 11460167]; step 8 (MAPK11 MAP kinase activity) [direct assay: PMID 11460167]
8. MAP kinase activity, enabled by MAPK11 [direct assay: PMID 10330143, PMID 8663524]
   occurs in: cytosol
   part of: p38MAPK cascade [PMID 10330143]
9. MAP kinase activity, enabled by MAPK14 [direct assay: PMID 10330143]
   occurs in: cytosol [PMID 7535770]
   part of: p38MAPK cascade [PMID 10330143]
10. protein serine/threonine kinase activity, enabled by MAP3K7 [direct assay: PMID 11460167]
   input: IKBKB [PMID 11460167]
   part of: positive regulation of canonical NF-kappaB signal transduction (part of defense response to bacterium) [PMID 11460167]
   directly positively regulates (+) step 13 (IKBKB IkappaB kinase activity)
11. ubiquitin-protein transferase activity, enabled by RNF31 [direct assay: PMID 23806334]
   input: RIPK2 [PMID 23806334]
   occurs in: cytosol
   part of: protein linear polyubiquitination (part of positive regulation of canonical NF-kappaB signal transduction (part of defense response to bacterium)) [PMID 23806334]
   provides input for step 12 (IKBKG polyubiquitin modification-dependent protein binding)
12. polyubiquitin modification-dependent protein binding, enabled by IKBKG [direct assay: PMID 27777308]
   input: RIPK2 [PMID 23806334]
   occurs in: cytoplasm [PMID 11113112, PMID 14651848]
   part of: positive regulation of canonical NF-kappaB signal transduction (part of defense response to bacterium) [PMID 27777308]
   directly positively regulates (+) step 13 (IKBKB IkappaB kinase activity)
13. IkappaB kinase activity, enabled by IKBKB [direct assay: PMID 9346484]
   input: NFKBIA [PMID 9346484]
   occurs in: cytoplasm [PMID 9804806]
   part of: positive regulation of canonical NF-kappaB signal transduction [PMID 9346484]
   indirectly negatively regulates (-) step 14 (NFKBIA protein sequestering activity)
14. protein sequestering activity, enabled by NFKBIA [direct assay: PMID 1493333]
   input: RELA [PMID 1493333]; NFKB1 [PMID 1493333]
   occurs in: cytoplasm [PMID 1493333]
   part of: negative regulation of canonical NF-kappaB signal transduction [PMID 25038658]
   directly negatively regulates (-) step 16 (NFKB1 DNA-binding transcription factor activity); step 15 (RELA DNA-binding transcription factor activity)
15. DNA-binding transcription factor activity, enabled by RELA [direct assay: PMID 12048232]
   occurs in: chromatin [PMID 8413223]
   part of: canonical NF-kappaB signal transduction [PMID 1406630]
16. DNA-binding transcription factor activity, enabled by NFKB1 [direct assay: PMID 17426251]
   occurs in: chromatin [PMID 8413223]
   part of: canonical NF-kappaB signal transduction [PMID 34721373]

Gene products: IKBKB, IKBKG, MAP2K6, MAP3K7, MAPK11, MAPK14, NFKB1, NFKBIA, NOD1, RELA, RIPK2, RNF31, TAB2, TAB3, XIAP

Model: NOD1 signaling in response to gamma-D-glutamyl-meso-diaminopimelic acid (iE-DAP) leading to NF-kappa-B and MAP kinase activation (Human)